PTPN3: pathway-derived functional interactions
Reactome functional interaction network. Organism: Homo sapiens.

PTPN3 acts on [catalysis] AREG, BTC, CBL, EGF, EGFR, EPGN, EPN1, EPS15, EPS15L1, EREG, GRB2, HBEGF, HGS, SH3GL2, SH3KBP1, STAM, STAM2, TGFA.
PTPN3 is functionally linked, without direction, to [same complex, shared input] MAPK12.